ZDB-PUB-190615-9 enabled by top2b Drer
Organism: Danio rerio
Type: Gene Ontology causal activity model
Gene products: top2b

Activities:
1. activity of top2b [PMID 31198993]
   is causally upstream of or within neuromast development [PMID 31198993]
Other statements:
- molecular_function
- neuromast development
- top2b